Pathway figure: Combined miRNA/mRNA regulatory and functional enrichment network
Paper: Integrative genomics identifies candidate microRNAs for pathogenesis of experimental biliary atresia. Kazuhiko Bessho, et al. BMC Syst Biol. 2013;7:104-104. PMC3819657, F3
Text mining of the figure suggests these Homo sapiens genes: EREG, COL8A1, ARRB2, CYSLTR1, SOCS3, SERPINE1, RUNX1, PIK3CD, CMPK2, PIM1

Caption: Combined miRNA/mRNA regulatory and functional enrichment network. The network for miRNAs and their potential targets at day 7 after RRV challenge (listed in Table ) was drawn based on the results of functional enrichment analysis performed using ToppCluster. 13 biological processes (light brown squares) and 2 pathways (blue diamonds) were overrepresented by 8 miRNAs (yellow circles) with their 14 potential targets (green hexagons). M: Biological processes related to morphology; I: Biological processes and a pathway related to Inflammation; L: A pathway related to Leukemia.
